Pathway figure: Regulating ehrlich and demethiolation pathways for alcohols production by the expression of ubiquitin-protein ligase gene HUWE1
Paper: Regulating ehrlich and demethiolation pathways for alcohols production by the expression of ubiquitin-protein ligase gene HUWE1. Quan Zhang, et al. Sci Rep. 2016;6:20828. PMC4748413, F7
Candidate Homo sapiens genes, from OCR of the figure and alias matching: HUWE1, GPANK1

Caption: Overexpression of HUWE1 increased the expression of ehrlich pathway genes ARO8-2 (ARO9 in S. cerevisiae), BAT (BAT1 in S. cerevisiae) and demethiolation pathway gene STR3, but suppressed the expression of ehrlich pathway gene PDC (PDC1, PDC5, PDC6, ARO10 in S. cerevisiae). The corresponding metabolic products changed accordingly. This indicated that HUWE1 regulated the ehrlich and demethiolation pathways in eukaryotic cell.
